MNXR201288: reaction in the MetaNetX namespace

Reaction: IMP + 2'-deoxyinosine = inosine + dIMP
Mass and charge balanced.

The same reaction in each source database:
- Rhea 69572: dIMP + inosine = 2'-deoxyinosine + IMP
